Pathway figure: Genetic mechanisms and signaling pathways in autosomal dominant polycystic kidney disease
Paper: Genetic mechanisms and signaling pathways in autosomal dominant polycystic kidney disease. Peter C. Harris, et al. J Clin Invest. 2014 Jun 2;124(6):2315-2324. PMC4089452, Figure 2
Possible Homo sapiens genes, matched automatically to the figure's text: TSC1, TSC2, SRC, MYC, SIRT1, PDK1, GSK3B, CTNNB1, PTEN

Caption: Upregulation of B-Raf/Mek/ERK, PI3K/AKT, and Wnt/β-catenin pathways and MYC and HIF transcription factors and downregulation of the LKB1/AMPK/TSC pathway, GSK3, and p53 promote aerobic glycolysis and cell cycle progression. Upregulation of MYC and downregulation of p53 exert proapoptotic and antiapoptotic effects, respectively. Downregulation of AMPK stimulates ion transport and fluid secretion. At multiple levels in this network, PKA activity stimulates proproliferative and inhibits antiproliferative signals. Yellow indicates proteins that are reduced in PKD; blue indicates proteins that are increased in PKD. OXPHOS, oxidative phosphorylation.
